A biochemical reaction

Equation:
O-Acetyl-L-homoserine + Methanethiol <=> L-Methionine + Acetate

Compounds:
  Acetate (C00033, C2H4O2)
  L-Methionine (C00073, C5H11NO2S)
  Methanethiol (C00409, CH4S)
  O-Acetyl-L-homoserine (C01077, C6H11NO4)

Substrate-product pairs:
  Acetate / O-Acetyl-L-homoserine (RC00020)
  L-Methionine / Methanethiol (RC00196)

Pathways:
  Cysteine and methionine metabolism (map00270)
  Metabolic pathways (map01100)

This reaction is O-acetyl-L-homoserine:methanethiol 3-amino-3-carboxypropyltransferase.
KEGG reaction R00651
Also called: O-acetyl-L-homoserine acetate-lyase (adding methanethiol)

Enzymes:
  4.2.99.11 Transferred to (EC 2.5.1.49)

Orthologs:
  O-acetylhomoserine (thiol)-lyase (metY, K01740)

Cross-references:
  RHEA: 10051
